Reaction: NADH (MNXM10) + H(+) (MNXM1) + O2 (MNXM735438) + lathosterol (MNXM810) = 7-dehydrocholesterol (MNXM730454) + NAD(+) (MNXM8) + 2 H2O (WATER)
Mass and charge balanced.

The same reaction in each source database:
- BiGG: 2 H2O H2O + Nicotinamide adenine dinucleotide + Cholesta-5,7-dien-3beta-ol = H+ + Nicotinamide adenine dinucleotide - reduced + O2 O2 + 5alpha-Cholest-7-en-3beta-ol
- ModelSEED: NADH + O2 + H+ + Lathosterol = 2 H2O + NAD + Provitamin D3
- VMH: O2 + h + Nicotinamide adenine dinucleotide - reduced + 5alpha-cholest-7-en-3beta-ol => 2 Water + Nicotinamide adenine dinucleotide + cholesta-5,7-dien-3beta-ol

Names: HMR 1557; 5alpha-cholest-7-en-3beta-ol, NADH:oxygen 5-oxidoreductase; 5-DES; 5alpha-cholest-7-en-3beta-ol,NAD(P)H:oxygen 5-oxidoreductase; R03310; delta7-sterol 5-desaturase; delta7-sterol delta5-dehydrogenase; delta7-sterol-C5(6)-desaturase; lathosterol oxidase; 1.14.21.6-RXN.r.metaexp.NAD_NADH
EC numbers: 1.14.21.6 (Transferred entry: 1.14.19.20)
Source identifiers: BiGG HMR_1557, ModelSEED rxn02371, ModelSEED rxn35630, VMH HMR_1557
MetaNetX MNXR125989
